Cytoscape visualisation of 16 newly identified metabolites from the rice bran metabolome
Rice Bran Metabolome Contains Amino Acids, Vitamins & Cofactors, and Phytochemicals with Medicinal and Nutritional Properties. Iman Zarei, et al. Rice (N Y). 2017;10:24. PMC5453916, F4

Cytoscape visualisation of 16 newly identified metabolites from the rice bran metabolome. Medicinal and nutritional value for these bioactive compounds are described as deonted by 1 in Tables , and . Pathway specific network visualization is shown for Calrose rice bran. Each metabolite is represented as a node (circle), extending from a central sub-metabolic pathway node. The central hexagon node represents the super metabolic pathway. Node size corresponds to the Z-score using the relative abundance mean value for all three varieties
